Menaquinone biosynthesis in Burkholderia vietnamiensis (strain G4 / LMG 22486) (Burkholderia cepacia (strain R1808))

Class: Quinol/quinone metabolism

Sub-pathway: menaquinol from 1,4-dihydroxy-2-naphthoate
Step 2 of 2: Ubiquinone/menaquinone biosynthesis C-methyltransferase UbiE, gene ubiE (Bcep1808_2838), UniProt A4JHS6, EC 2.1.1.163, 2.1.1.201
  a 2-demethylmenaquinol + S-adenosyl-L-methionine = a menaquinol + S-adenosyl-L-homocysteine + H(+) [RHEA:42640]
  a 2-methoxy-6-(all-trans-polyprenyl)benzene-1,4-diol + S-adenosyl-L-methionine = a 5-methoxy-2-methyl-3-(all-trans-polyprenyl)benzene-1,4-diol + S-adenosyl-L-homocysteine + H(+) [RHEA:28286]
  Function: Methyltransferase required for the conversion of demethylmenaquinol (DMKH2) to menaquinol (MKH2) and the conversion of 2-polyprenyl-6-methoxy-1,4-benzoquinol (DDMQH2) to 2-polyprenyl-3-methyl-6-methoxy-1,4-benzoquinol (DMQH2).
  Evidence for the pathway: by sequence model
